Type: chemical
Organism: Homo sapiens

Targets:
[this chemical] up-regulates Cell_death (phenotype) (indirect). PMID 27073720
[this chemical] down-regulates Proliferation (phenotype) (indirect). PMID 27073720
[this chemical] up-regulates the quantity of SFN by chemical activation. PMID 27073720

Regulator: verteporfin
Identifier: CHEBI:32293